EC 1.7.3.1: nitroalkane oxidase (BRENDA) (part 1 of 2)
Synonyms: 2-npdl, More, NAO, NaoA, nitroalkane oxidase, nitroethane oxidase, nitroethane:oxygen oxidoreductase, oxidase, nitroethane
KEGG pathways: Nitrogen metabolism
MetaCyc pathways: alkylnitronates degradation; nitroethane degradation

Protein:
- Neurospora crassa, Fusarium oxysporum, Pseudomonas aeruginosa, Geobacillus thermodenitrificans, Geobacillus thermodenitrificans NG80-2 [Little 1951, Heaseley 1996, Gadda 2000a, Gadda 2000b, Gadda 1998, Daubner 2002, Nagpal 2004, Fitzpatrick 2005, Valley 2003a, Valley 2003b, Valley 2004, Valley 2005, Nagpal 2006, Valley 2010, Lee 2013, Torres-Guzman 2021, Kim 2018, Zhang 2021]
- recombinant; Fusarium oxysporum [Fitzpatrick 2007]
- 2-npdl (Q9FDD4); Streptomyces ansochromogenes [Li 2011]
- 2-npdl (Q9FDD4) (constitutively expressed); Streptomyces ansochromogenes [Li 2008]
- Pa_5_6340 (B2AM55); Podospora anserina [Tormos 2010]
- Q8X1D8; Fusarium oxysporum, Fusarium oxysporum ATCC 695 [Heroux 2009, Gadda 2013, Fitzpatrick 2017]

Reaction and mechanism:
- ethylnitronate + O2 + FMNH2 = acetaldehyde + nitrite + FMN + H2O (Asp402 acts as the active site base of the enzyme, mechanism, substrate CH-bond cleavage is rate limiting for the reduction of the enzyme by nitroethane); Fusarium oxysporum [Valley 2003a]
- ethylnitronate + O2 + FMNH2 = acetaldehyde + nitrite + FMN + H2O (Asp402 acts as the active site base of the enzyme, mechanism: catalysis is initiated by the active site base Asp402 that deprotonates the neutral substrate to yield a carbanion that can attack the N-5 position of the oxidized flavin, CH-bond cleavage is rate limiting for the reduction of the enzyme by nitroethane); Fusarium oxysporum [Valley 2003b]
- ethylnitronate + O2 + FMNH2 = acetaldehyde + nitrite + FMN + H2O (critical importance of the interaction between Asp402 and Arg409 for proton abstraction by nitroalkane oxidase); Fusarium oxysporum [Fitzpatrick 2007]
- ethylnitronate + O2 + FMNH2 = acetaldehyde + nitrite + FMN + H2O (detailed mechanism, with carbanion reaction intermediate formation, an aspartate residue is the active site base, substrate CH-bond cleavage is rate limiting for the reduction of the enzyme by nitroethane, the active site of the enzyme is a hydrophobic channel, tunneling, overview); Fusarium oxysporum [Fitzpatrick 2005]
- ethylnitronate + O2 + FMNH2 = acetaldehyde + nitrite + FMN + H2O (mechanism); Fusarium oxysporum [Gadda 2000a]
- ethylnitronate + O2 + FMNH2 = acetaldehyde + nitrite + FMN + H2O (mechanism, involves removal of a proton from the nitroalkane, forming a carbanion which adds to the N5 of the flavin, elimination of nitrite from the resulting adduct forms an electrophilic imine intermediate which can be attacked by hydroxide); Fusarium oxysporum [Valley 2005]
- ethylnitronate + O2 + FMNH2 = acetaldehyde + nitrite + FMN + H2O (mechanism, transition-state stabilization is essential, protein-substrate interactions in the transition state, reaction involves quantum mechaniscal tunneling, Asp402 is involved in initial abstraction of a proton from the neutral substrate, overview); Fusarium oxysporum [Valley 2004]
- ethylnitronate + O2 + FMNH2 = acetaldehyde + nitrite + FMN + H2O (ping pong kinetic mechanism); Fusarium oxysporum [Heaseley 1996]

Natural substrates and products:
- involved in the conversion of toxic nitroalkanes to less harmful compounds; Streptomyces ansochromogenes [Li 2008]
- the physiological role of the enzyme is the oxidation of nitroaliphatic species; Fusarium oxysporum [Fitzpatrick 2005]
- nitroethane + H2O + O2 -> acetaldehyde + nitrite + H2O2; Neurospora crassa [Little 1951]
- nitroethane + O2 + H2O -> ethanal + nitrite + H2O2; Fusarium oxysporum [Fitzpatrick 2005]

Substrates and products:
- analysis of reaction intermediates formed by mass spectrometry and gel filtration; Fusarium oxysporum [Valley 2005]
- enzyme catalyzes the oxidation of nitroalkanes to the respective aldehydes or ketones with consumption of molecular oxygen and releasing nitrite and hydrogen peroxide; Fusarium oxysporum [Valley 2003b]
- enzyme catalyzes the oxidation of primary and secondary nitroalkanes to the respective aldehydes or ketones, releasing nitrite; Fusarium oxysporum [Valley 2003a]
- enzyme does not require anionic nitroalkanes for activity, enzyme catalyzes the oxidation of a number of primary and secondary nitroalkanes to the respective aldehydes or ketones with preference for primary nitroalkanes, monotonic increase with each additional methylene group from nitroethane to 1-nitrobutane increasing kcat/Km value by 20fold, no further increase with 1-nitropentane and 1-nitrohexane; Fusarium oxysporum [Fitzpatrick 2005]
- enzyme prefers the neutral forms of substrates and only reacts with anionic 2-nitropropane at a low rate; Streptomyces ansochromogenes [Li 2011]
- enzyme shows high substrate specificity; Fusarium oxysporum [Valley 2004]
- slight activity, less than 5% of the activity towards nitroethane with: nitromethane, nitroacetic acid, 1-chloro-1-nitropropane, methylene blue also can function as hydrogen acceptor with low reaction rate; Neurospora crassa [Little 1951]
- the enzyme does not oxidize acyl-CoA substrates and prefers primary nitroalkanes containing four or more carbon atoms; Fusarium oxysporum [Torres-Guzman 2021]
- 1-nitroalkane + O2 + H2O -> aldehyde + H2O2 + nitrite; Fusarium oxysporum [Fitzpatrick 2005]
- 1-nitrobutane + H2O + O2 -> butyraldehyde + nitrite + H2O2; Pseudomonas aeruginosa [Kim 2018]
- 1-nitrobutane + O2 + H2O -> butyraldehyde + nitrite + H2O2; Fusarium oxysporum [Valley 2003a, Valley 2004, Valley 2005]
- 1-nitrobutane + O2 + H2O -> butyraldehyde + nitrite + H2O2 (400fold more effective than nitroethane); Fusarium oxysporum [Fitzpatrick 2005]
- 1-nitrobutane + O2 -> butyraldehyde + HNO2; Fusarium oxysporum [Gadda 2000b]
- 1-nitrohexane + H2O + O2 -> ?; Fusarium oxysporum [Fitzpatrick 2017]
- 1-nitrohexane + O2 + H2O -> hexanal + nitrite + H2O2; Fusarium oxysporum [Valley 2005, Heroux 2009]
- 1-nitrohexane + O2 + H2O -> hexanaldehyde + nitrite + H2O2; Fusarium oxysporum [Fitzpatrick 2005]
- 1-nitrohexane + O2 -> hexanaldehyde + HNO2; Fusarium oxysporum [Gadda 2000b]
- 1-nitrooctane + H2O + O2 -> ?; Fusarium oxysporum [Fitzpatrick 2017]
- 1-nitrooctane + O2 + H2O -> octanal + nitrite + H2O2; Fusarium oxysporum [Heroux 2009]
- 1-nitropentane + O2 -> pentanaldehyde + HNO2; Fusarium oxysporum [Heaseley 1996, Gadda 2000b]
- 1-nitropropane + H2O + O2 -> propionaldehyde + nitrite + H2O2; Neurospora crassa, Fusarium oxysporum, Pseudomonas aeruginosa, Geobacillus thermodenitrificans, Geobacillus thermodenitrificans NG80-2 [Little 1951, Torres-Guzman 2021, Fitzpatrick 2017, Kim 2018, Zhang 2021]
- 1-nitropropane + H2O -> propanal + nitrite + H2O2; Streptomyces ansochromogenes [Li 2011]
- 1-nitropropane + O2 -> propionaldehyde + HNO2; Fusarium oxysporum [Heaseley 1996, Gadda 2000b]
- 2-nitropropane + H2O + O2 -> acetone + nitrite + H2O2; Neurospora crassa, Geobacillus thermodenitrificans, Geobacillus thermodenitrificans NG80-2 [Little 1951, Zhang 2021]
- 2-nitropropane + H2O -> propanone + nitrite + H2O2; Streptomyces ansochromogenes [Li 2011]
- 2-nitropropane + O2 -> acetone + HNO2; Fusarium oxysporum [Gadda 2000b]
- 2-nitropropane + O2 -> acetone + nitrite; Fusarium oxysporum [Fitzpatrick 2005]
- 3-nitropropanoic acid + H2O + O2 -> 2-oxopropanoic acid + nitrite + H2O2; Neurospora crassa [Little 1951]
- benzoate + H2O + O2 <=> ?; Fusarium oxysporum [Gadda 1998]
- nitroalkane + O2 + H2O -> aldehyde or ketone + nitrite + H2O2 (neutral nitroalkanes); Fusarium oxysporum [Nagpal 2004]
- nitroethane + H2O + O2 -> ?; Fusarium oxysporum [Fitzpatrick 2007]
- nitroethane + H2O + O2 -> acetaldehyde + nitrite + H2O2; Fusarium oxysporum [Valley 2005, Nagpal 2006, Fitzpatrick 2007]
- nitroethane + H2O + O2 -> ethanal + nitrite + H2O2; Fusarium oxysporum [Fitzpatrick 2017]
- nitroethane + H2O -> acetaldehyde + nitrite + H2O2; Fusarium oxysporum [Torres-Guzman 2021]
- nitroethane + H2O -> ethanal + nitrite + H2O2; Streptomyces ansochromogenes, Pseudomonas aeruginosa [Li 2011, Kim 2018]
- nitroethane + H2O -> ethanal + nitrite + H2O2 (solvent isotope and viscositiy effects: the kcat proton inventory is consistent with a single exchangeable proton in flight, while the kcat/KM is consistent with either a single proton in flight in the transition state or a medium effect. Increasing the solvent viscosity does not affect the kcat or kcat/KM value significantly, establishing that nitroethane binding is at equilibrium and that product release does not limit kcat); Fusarium oxysporum, Fusarium oxysporum ATCC 695 [Gadda 2013]
- nitroethane + O2 + H2O -> acetaldehyde + nitrite + H2O2; Fusarium oxysporum [Heroux 2009]
- nitroethane + O2 + H2O -> ethanal + nitrite + H2O2; Fusarium oxysporum [Valley 2005, Nagpal 2006]
- nitroethane + O2 + H2O -> ethanal + nitrite + H2O2 (O2 is delivered from air-saturated buffer in the assay reaction); Fusarium oxysporum [Valley 2003a]
- nitroethane + O2 + H2O -> ethanal + nitrite + H2O2 (nitroethane is the only substrate, of diverse primary and secondary alkanes, for which deprotonation is fully rate limiting for the reductive half reaction); Fusarium oxysporum [Valley 2004]
- nitroethane + O2 + H2O -> ethanal + nitrite + H2O2 (substrate CH-bond cleavage is rate limiting for the reduction of the enzyme by nitroethane); Fusarium oxysporum [Fitzpatrick 2005]
- nitroethane + O2 + H2O -> ethanal + nitrite + H2O2 (the neutral substrate form is preferred, 5fold lower activity with the substrate anion, the D402 mutant enzymes in contrast prefer the anionic substrate form); Fusarium oxysporum [Valley 2003b]
- nitroethane + O2 + H2O -> ethanal + nitrite + H2O2 + H+; Fusarium oxysporum [Valley 2010]
- nitroethane + O2 + H2O => ethanal + nitrite + H2O2 + H+; Podospora anserina [Tormos 2010]
- nitroethane + O2 -> acetaldehyde + HNO2; Fusarium oxysporum [Heaseley 1996, Gadda 1998]
- nitroethane + O2 -> acetaldehyde + HNO2 (at pH 7, bi-ter ping-pong mechanism with oxygen reacting with the free reduced enzyme after release of the aldehyde product); Fusarium oxysporum [Gadda 2000b]
- nitroethane + O2 -> acetaldehyde + HNO2 (production of H2O2); Fusarium oxysporum [Gadda 2000a]
- phenylacetic acid + H2O + O2 <=> ?; Fusarium oxysporum [Gadda 1998]
- phenylnitromethane + O2 + H2O -> ? + nitrite + H2O2; Fusarium oxysporum [Valley 2005]
- phenylnitromethane + O2 + H2O -> phenylaldehyde + nitrite + H2O2; Fusarium oxysporum [Valley 2004]
- phenylnitromethane + O2 -> benzaldehyde + HNO2; Fusarium oxysporum [Heaseley 1996]

Cofactors:
- probably not a hemoprotein; Neurospora crassa [Little 1951]
- FAD; Fusarium oxysporum [Valley 2003a, Valley 2003b, Valley 2004, Valley 2005, Nagpal 2006, Fitzpatrick 2007, Heroux 2009, Torres-Guzman 2021, Fitzpatrick 2017]
- FAD (0.1 mM FAD is used in assay conditions); Fusarium oxysporum [Valley 2010]
- FAD (0.5 mM FAD is used in assay conditions); Podospora anserina [Tormos 2010]
- FAD (1 mol of FAD per mol of subunit is required for catalysis, reversible removal of FAD yields inactive enzyme); Fusarium oxysporum [Gadda 1998]
- FAD (FAD in the recombinant enzyme is in the oxidized state, with a spectrum indistinguishable from that of the activated form of the nonrecombinant enzyme); Fusarium oxysporum [Daubner 2002]
- FAD (absolutely required, binding structure, involving Ser171, and reactive structure analysis, the apoenzyme is inactive, removal of cofactor in its active form is reversible); Fusarium oxysporum [Fitzpatrick 2005]
- FAD (binds noncovalently in an extended conformation to each subunit); Fusarium oxysporum [Nagpal 2006]
- FAD (formation of 5-nitroalkyl-FAD intermediates, structure in cyanide inactivated enzyme); Fusarium oxysporum [Valley 2005]
- FAD (oxidized FAD is bound to the active site); Fusarium oxysporum [Nagpal 2004]
- FMN; Streptomyces ansochromogenes, Pseudomonas aeruginosa [Li 2011, Kim 2018]
- FMN (dependent on. The 2-nitropropane conversion efficiency of the crude cell extract increases by 2-3 fold when added with FMN); Geobacillus thermodenitrificans [Zhang 2021]

Activators (+):
- enzyme induction by growth on nitroethane; Fusarium oxysporum [Fitzpatrick 2005, Valley 2003a]
- imidazole (unprotonated imidazole causes a 5fold increase in maximal velocity); Fusarium oxysporum [Gadda 2000b]

Inhibitors (-):
- no substrate inhibition; Fusarium oxysporum [Valley 2003a]
- 1-nitrohexane; Fusarium oxysporum [Heroux 2009]
- 1-nitrooctane; Fusarium oxysporum [Heroux 2009]
- acetaldehyde (noncompetitive inhibitor versus nitroethane due to formation of a dead-end complex between the oxidized enzyme and the product, competitive inhibitor versus oxygen); Fusarium oxysporum [Gadda 2000b]
- benzoate (competitive); Fusarium oxysporum [Gadda 1998]
- Boric acid; Neurospora crassa [Little 1951]
- Butyraldehyde (noncompetitive inhibitor versus nitroethane due to formation of a dead-end complex between the oxidized enzyme and the product); Fusarium oxysporum [Gadda 2000b]
- CuSO4; Neurospora crassa [Little 1951]
- cyanide; Fusarium oxysporum [Fitzpatrick 2017]
- cyanide (inactivation of the enzyme by trapping of the electrophilic imine reaction intermediate, formation of a cyanoalkyl intermediate, reaction with the substrate after proton abstraction but before flavin oxidation); Fusarium oxysporum [Valley 2005]
- KNO3; Neurospora crassa [Little 1951]
- Maleic acid; Neurospora crassa [Little 1951]
- NaCl (slight); Neurospora crassa [Little 1951]
- NaCN (slight); Neurospora crassa [Little 1951]
- NH2OH (slight); Neurospora crassa [Little 1951]
- nitroethane; Fusarium oxysporum [Heroux 2009]
- nitroethane (substrate inhibition detected in mutant enzyme R409K, no substrate inhibition is detected in mutant enzyme D402E); Fusarium oxysporum [Fitzpatrick 2007]
- pentanoate; Fusarium oxysporum [Gadda 2000a]
- phenylacetic acid (competitive); Fusarium oxysporum [Gadda 1998]
- Sodium cyanide (2 mM and above, complete inhibition); Fusarium oxysporum [Valley 2005]
- spermine (weak inhibitor at pH 8.0); Fusarium oxysporum [Nagpal 2006]
- Tris; Neurospora crassa [Little 1951]
- valerate (competitive); Fusarium oxysporum [Fitzpatrick 2005]

Ki:
- Ki pH profile for competitive inhibitor valerate; Fusarium oxysporum [Fitzpatrick 2005]
- inactivation kinetics with different substrates; Fusarium oxysporum [Valley 2005]
- 130 mM for 1-nitrohexane (mutant S276A, pH 8.0, 30°C); Fusarium oxysporum [Heroux 2009]
- 152 mM for nitroethane (pH 8.0, 30°C, mutant enzyme R409K, substrate inhibition constant); Fusarium oxysporum [Fitzpatrick 2007]
- 2-5 mM for nitroethane (wild-type, pH 8.0, 30°C); Fusarium oxysporum [Heroux 2009]
- 200 mM for spermine (at pH 8.0); Fusarium oxysporum [Nagpal 2006]
- 26 mM for 1-nitrooctane (mutant S276A, pH 8.0, 30°C); Fusarium oxysporum [Heroux 2009]
- 8.3 mM for 1-nitrooctane (wild-type, pH 8.0, 30°C); Fusarium oxysporum [Heroux 2009]

KM:
- kinetic competency of the cationic imine enzyme intermediate; Fusarium oxysporum [Valley 2005]
- kinetics and thermodynamics of the deprotonation step with substrate nitroethane, effects of tunneling; Fusarium oxysporum [Valley 2004]
- steady-state and rapid reaction kinetics of wild-type and mutant enzymes; Fusarium oxysporum [Valley 2003a]
- thermodynamics, kinetic mechanism with nitroethane and 1-nitrobutane, isotopic effects, monotonic increase with each additional methylene group from nitroethane to 1-nitrobutane increasing kcat/Km value by 20fold, no further increase with 1-nitropentane and 1-nitrohexane; Fusarium oxysporum [Fitzpatrick 2005]
- 0.011 mM for O2 (mutant enzyme S171T, in 200 mM HEPES, 0.1 mM FAD, pH 8.0, 30 °C); Fusarium oxysporum [Valley 2010]
- 0.019 mM for O2 (pH 8.0, 30°C, mutant enzyme D402E); Fusarium oxysporum [Fitzpatrick 2007]
- 0.023 mM for O2; Fusarium oxysporum [Gadda 2000b]
- 0.028 mM for O2 (mutant enzyme Y398F, in 200 mM HEPES, 0.1 mM FAD, pH 8.0, 30 °C); Fusarium oxysporum [Valley 2010]
- 0.029 mM for O2 (mutant enzyme S171A, in 200 mM HEPES, 0.1 mM FAD, pH 8.0, 30 °C); Fusarium oxysporum [Valley 2010]
- 0.03 mM for 1-nitrobutane (recombinant wild-type enzyme, pH 8.0, 30°C); Fusarium oxysporum [Valley 2003a]
- 0.03 mM for 1-nitrooctane (wild-type, pH 8.0, 30°C); Fusarium oxysporum [Heroux 2009]
- 0.04 mM for 1-nitrohexane (wild-type, pH 8.0, 30°C); Fusarium oxysporum [Heroux 2009]
- 0.042 mM for nitroethane (pH 8.0, 30°C, mutant enzyme R409K); Fusarium oxysporum [Fitzpatrick 2007]
- 0.042 mM for O2 (pH 8.0, 30°C, mutant enzyme R409K); Fusarium oxysporum [Fitzpatrick 2007]
- 0.044 mM for O2 (mutant enzyme S171V, in 200 mM HEPES, 0.1 mM FAD, pH 8.0, 30 °C); Fusarium oxysporum [Valley 2010]
- 0.058 mM for O2 (mutant enzyme C397S, in 200 mM HEPES, 0.1 mM FAD, pH 8.0, 30 °C); Fusarium oxysporum [Valley 2010]
- 0.082 mM for O2 (wild type enzyme, in 200 mM HEPES, 0.1 mM FAD, pH 8.0, 30 °C); Fusarium oxysporum [Valley 2010]
- 0.18 mM for 1-nitrobutane (recombinant mutant D403E, pH 8.0, 30°C); Fusarium oxysporum [Valley 2003a]
- 0.2 mM for 1-nitrohexane (mutant S276A, pH 8.0, 30°C); Fusarium oxysporum [Heroux 2009]
- 0.3 mM for 1-nitrooctane (mutant S276A, pH 8.0, 30°C); Fusarium oxysporum [Heroux 2009]
- 0.39 mM for O2 (wild type enzyme, in 50 mM HEPES, pH 8.0, 30°C); Podospora anserina [Tormos 2010]
- 1.9 mM for nitroethane (mutant enzyme S171V, in 200 mM HEPES, 0.1 mM FAD, pH 8.0, 30 °C); Fusarium oxysporum [Valley 2010]
- 10 mM for nitroethane (mutant enzyme D399N, in 50 mM HEPES, pH 8.0, 30°C); Podospora anserina [Tormos 2010]
- 13 mM for nitroethane (wild type enzyme, in 50 mM HEPES, pH 8.0, 30°C); Podospora anserina [Tormos 2010]
- 13.1 mM for phenylacetic acid; Fusarium oxysporum [Gadda 1998]
- 14.6 mM for nitroethane (mutant enzyme D402E, at pH 8.0 and 30°C); Fusarium oxysporum [Fitzpatrick 2017]
- 14.6 mM for nitroethane (recombinant mutant D403E, pH 8.0, 30°C); Fusarium oxysporum [Valley 2003a]
- 2 mM for nitroethane (mutant enzyme C397S, in 200 mM HEPES, 0.1 mM FAD, pH 8.0, 30 °C); Fusarium oxysporum [Valley 2010]
- 2 mM for nitroethane (mutant enzyme S171T, in 200 mM HEPES, 0.1 mM FAD, pH 8.0, 30 °C); Fusarium oxysporum [Valley 2010]
- 2.1 mM for nitroethane (mutant enzyme C397S, at pH 8.0 and 30°C); Fusarium oxysporum [Fitzpatrick 2017]
- 2.1 mM for nitroethane (mutant enzyme S171A, at pH 8.0 and 30°C); Fusarium oxysporum [Fitzpatrick 2017]
- 2.1 mM for nitroethane (mutant enzyme S171A, in 200 mM HEPES, 0.1 mM FAD, pH 8.0, 30 °C); Fusarium oxysporum [Valley 2010]
- 2.3 mM for nitroethane (recombinant wild-type enzyme, pH 8.0, 30°C); Fusarium oxysporum [Valley 2003a]
- 2.3 mM for nitroethane (wild type enzyme, at pH 8.0 and 30°C); Fusarium oxysporum [Fitzpatrick 2017]
- 2.3 mM for nitroethane (wild type enzyme, in 200 mM HEPES, 0.1 mM FAD, pH 8.0, 30 °C); Fusarium oxysporum [Valley 2010]
- 2.3 mM for nitroethane (wild-type, pH 8.0, 30°C); Fusarium oxysporum [Heroux 2009]
- 2.9 mM for nitroethane; Fusarium oxysporum [Gadda 1998]
- 24 mM for nitroethane (mutant enzyme S273A, in 50 mM HEPES, pH 8.0, 30°C); Podospora anserina [Tormos 2010]
- 25 mM for nitroethane (mutant enzyme R406K, in 50 mM HEPES, pH 8.0, 30°C); Podospora anserina [Tormos 2010]
- 26.3 mM for nitroethane (mutant enzyme R409K, at pH 8.0 and 30°C); Fusarium oxysporum [Fitzpatrick 2017]
- 26.3 mM for nitroethane (pH 8.0, 30°C, mutant enzyme R409K); Fusarium oxysporum [Fitzpatrick 2007]
- 26.8 mM for nitroethane (pH 8.0, 28°C); Streptomyces ansochromogenes [Li 2011]
- 3.3 mM for nitroethane; Fusarium oxysporum [Gadda 2000b]
- 3.3 mM for nitroethane (mutant S276A, pH 8.0, 30°C); Fusarium oxysporum [Heroux 2009]
- 3.3 mM for nitroethane (mutant enzyme S276A, at pH 8.0 and 30°C); Fusarium oxysporum [Fitzpatrick 2017]
- 35.7 mM for 1-Nitropropane (pH 8.0, 28°C); Streptomyces ansochromogenes [Li 2011]
- 4.8 mM for nitroethane (mutant enzyme Y398F, at pH 8.0 and 30°C); Fusarium oxysporum [Fitzpatrick 2017]
- 4.8 mM for nitroethane (mutant enzyme Y398F, in 200 mM HEPES, 0.1 mM FAD, pH 8.0, 30 °C); Fusarium oxysporum [Valley 2010]
- 5.1 mM for benzoate; Fusarium oxysporum [Gadda 1998]
- 5.4 mM for nitroethane (wild type enzyme, at 30°C, pH not specified in the publication); Pseudomonas aeruginosa [Kim 2018]
- 5.8 mM for 1-Nitropropane (wild type enzyme, at 30°C, pH not specified in the publication); Pseudomonas aeruginosa [Kim 2018]
- 8.1 mM for nitroethane (mutant enzyme H183S, at 30°C, pH not specified in the publication); Pseudomonas aeruginosa [Kim 2018]
- 8.4 mM for nitroethane (mutant enzyme H183C, at 30°C, pH not specified in the publication); Pseudomonas aeruginosa [Kim 2018]
- 83.5 mM for 2-Nitropropane (pH 8.0, 28°C); Streptomyces ansochromogenes [Li 2011]
- 9.6 mM for 1-Nitropropane (mutant enzyme H183S, at 30°C, pH not specified in the publication); Pseudomonas aeruginosa [Kim 2018]
- 9.8 mM for 1-Nitropropane (mutant enzyme H183C, at 30°C, pH not specified in the publication); Pseudomonas aeruginosa [Kim 2018]

kcat:
- 0.0006 s-1 for 1-Nitropropane (mutant enzyme H183C, at 30°C, pH not specified in the publication); Pseudomonas aeruginosa [Kim 2018]
- 0.00061 s-1 for nitroethane (mutant enzyme H183C, at 30°C, pH not specified in the publication); Pseudomonas aeruginosa [Kim 2018]
- 0.00098 s-1 for 1-Nitropropane (mutant enzyme H183S, at 30°C, pH not specified in the publication); Pseudomonas aeruginosa [Kim 2018]
- 0.0011 s-1 for nitroethane (mutant enzyme H183S, at 30°C, pH not specified in the publication); Pseudomonas aeruginosa [Kim 2018]
- 0.024 s-1 for 1-Nitropropane (wild type enzyme, at 30°C, pH not specified in the publication); Pseudomonas aeruginosa [Kim 2018]
- 0.031 s-1 for nitroethane (wild type enzyme, at 30°C, pH not specified in the publication); Pseudomonas aeruginosa [Kim 2018]
- 0.037 s-1 for nitroethane (mutant enzyme D399N, in 50 mM HEPES, pH 8.0, 30°C); Podospora anserina [Tormos 2010]
- 0.2 s-1 for 1-nitrooctane (mutant S276A, pH 8.0, 30°C); Fusarium oxysporum [Heroux 2009]
- 0.3 s-1 for 1-nitrohexane (mutant S276A, pH 8.0, 30°C); Fusarium oxysporum [Heroux 2009]
- 1 s-1 for nitroethane (mutant S276A, pH 8.0, 30°C); Fusarium oxysporum [Heroux 2009]
- 1 s-1 for nitroethane (mutant enzyme S276A, at pH 8.0 and 30°C); Fusarium oxysporum [Fitzpatrick 2017]
- 10.6 s-1 for nitroethane (mutant enzyme Y398F, in 200 mM HEPES, 0.1 mM FAD, pH 8.0, 30 °C); Fusarium oxysporum [Valley 2010]
- 11 s-1 for nitroethane (mutant enzyme Y398F, at pH 8.0 and 30°C); Fusarium oxysporum [Fitzpatrick 2017]
- 15 s-1 for nitroethane (wild type enzyme, at pH 8.0 and 30°C); Fusarium oxysporum [Fitzpatrick 2017]
- 15 s-1 for nitroethane (wild type enzyme, in 200 mM HEPES, 0.1 mM FAD, pH 8.0, 30 °C); Fusarium oxysporum [Valley 2010]
- 15 s-1 for nitroethane (wild type enzyme, in 50 mM HEPES, pH 8.0, 30°C); Podospora anserina [Tormos 2010]
- 15 s-1 for nitroethane (wild-type, pH 8.0, 30°C); Fusarium oxysporum [Heroux 2009]
- 15 s-1 for O2 (wild type enzyme, in 50 mM HEPES, pH 8.0, 30°C); Podospora anserina [Tormos 2010]
- 2 s-1 for 1-nitrohexane (wild-type, pH 8.0, 30°C); Fusarium oxysporum [Heroux 2009]
- 2.4 s-1 for nitroethane (cosubstrate D2O, 30°C, pH 8.5); Fusarium oxysporum [Gadda 2013]
- 2.6 s-1 for nitroethane (mutant enzyme R409K, at pH 8.0 and 30°C); Fusarium oxysporum [Fitzpatrick 2017]
- 2.6 s-1 for nitroethane (pH 8.0, 30°C, mutant enzyme R409K); Fusarium oxysporum [Fitzpatrick 2007]
- 2.6 s-1 for O2 (pH 8.0, 30°C, mutant enzyme R409K); Fusarium oxysporum [Fitzpatrick 2007]
- 3.1 s-1 for nitroethane (mutant enzyme D402E, at pH 8.0 and 30°C); Fusarium oxysporum [Fitzpatrick 2017]
- 4.4 s-1 for 1-nitrooctane (wild-type, pH 8.0, 30°C); Fusarium oxysporum [Heroux 2009]
- 5 s-1 for nitroethane (mutant enzyme S273A, in 50 mM HEPES, pH 8.0, 30°C); Podospora anserina [Tormos 2010]
- 5.4 s-1 for nitroethane (mutant enzyme C397S, at pH 8.0 and 30°C); Fusarium oxysporum [Fitzpatrick 2017]
- 5.4 s-1 for nitroethane (mutant enzyme S171A, at pH 8.0 and 30°C); Fusarium oxysporum [Fitzpatrick 2017]
- 5.4 s-1 for nitroethane (mutant enzyme S171A, in 200 mM HEPES, 0.1 mM FAD, pH 8.0, 30 °C); Fusarium oxysporum [Valley 2010]
- 6.2 s-1 for nitroethane (mutant enzyme S171V, in 200 mM HEPES, 0.1 mM FAD, pH 8.0, 30 °C); Fusarium oxysporum [Valley 2010]
- 7.2 s-1 for nitroethane (mutant enzyme S171T, in 200 mM HEPES, 0.1 mM FAD, pH 8.0, 30 °C); Fusarium oxysporum [Valley 2010]
- 7.3 s-1 for nitroethane (mutant enzyme C397S, in 200 mM HEPES, 0.1 mM FAD, pH 8.0, 30 °C); Fusarium oxysporum [Valley 2010]
- 9 s-1 for nitroethane (mutant enzyme R406K, in 50 mM HEPES, pH 8.0, 30°C); Podospora anserina [Tormos 2010]

kcat/KM:
- 0.000062 mM-1 s-1 for 1-Nitropropane (mutant enzyme H183C, at 30°C, pH not specified in the publication); Pseudomonas aeruginosa [Kim 2018]
- 0.000073 mM-1 s-1 for nitroethane (mutant enzyme H183C, at 30°C, pH not specified in the publication); Pseudomonas aeruginosa [Kim 2018]
- 0.0001 mM-1 s-1 for 1-Nitropropane (mutant enzyme H183S, at 30°C, pH not specified in the publication); Pseudomonas aeruginosa [Kim 2018]
- 0.00013 mM-1 s-1 for nitroethane (mutant enzyme H183S, at 30°C, pH not specified in the publication); Pseudomonas aeruginosa [Kim 2018]
- 0.004 mM-1 s-1 for nitroethane (mutant enzyme D399N, in 50 mM HEPES, pH 8.0, 30°C); Podospora anserina [Tormos 2010]
- 0.0042 mM-1 s-1 for 1-Nitropropane (wild type enzyme, at 30°C, pH not specified in the publication); Pseudomonas aeruginosa [Kim 2018]
- 0.0057 mM-1 s-1 for nitroethane (wild type enzyme, at 30°C, pH not specified in the publication); Pseudomonas aeruginosa [Kim 2018]
- 0.098 mM-1 s-1 for nitroethane (mutant enzyme R409K, at pH 8.0 and 30°C); Fusarium oxysporum [Fitzpatrick 2017]
- 0.21 mM-1 s-1 for nitroethane (mutant enzyme D402E, at pH 8.0 and 30°C); Fusarium oxysporum [Fitzpatrick 2017]
- 0.21 mM-1 s-1 for nitroethane (mutant enzyme S273A, in 50 mM HEPES, pH 8.0, 30°C); Podospora anserina [Tormos 2010]
- 0.3 mM-1 s-1 for nitroethane (mutant enzyme S276A, at pH 8.0 and 30°C); Fusarium oxysporum [Fitzpatrick 2017]
- 0.37 mM-1 s-1 for nitroethane (mutant enzyme R406K, in 50 mM HEPES, pH 8.0, 30°C); Podospora anserina [Tormos 2010]
- 0.6 mM-1 s-1 for nitroethane (cosubstrate D2O, 30°C, pH 8.5); Fusarium oxysporum [Gadda 2013]
- 0.74 mM-1 s-1 for nitroethane (wild type enzyme, in 50 mM HEPES, pH 8.0, 30°C); Podospora anserina [Tormos 2010]
- 140 mM-1 s-1 for O2 (mutant enzyme S171V, in 200 mM HEPES, 0.1 mM FAD, pH 8.0, 30 °C); Fusarium oxysporum [Valley 2010]
- 190 mM-1 s-1 for O2 (mutant enzyme S171A, in 200 mM HEPES, 0.1 mM FAD, pH 8.0, 30 °C); Fusarium oxysporum [Valley 2010]
- 2.2 mM-1 s-1 for nitroethane (mutant enzyme Y398F, at pH 8.0 and 30°C); Fusarium oxysporum [Fitzpatrick 2017]
- 2.2 mM-1 s-1 for nitroethane (mutant enzyme Y398F, in 200 mM HEPES, 0.1 mM FAD, pH 8.0, 30 °C); Fusarium oxysporum [Valley 2010]
- 2.6 mM-1 s-1 for nitroethane (mutant enzyme C397S, at pH 8.0 and 30°C); Fusarium oxysporum [Fitzpatrick 2017]
- 2.6 mM-1 s-1 for nitroethane (mutant enzyme S171A, at pH 8.0 and 30°C); Fusarium oxysporum [Fitzpatrick 2017]
- 2.6 mM-1 s-1 for nitroethane (mutant enzyme S171A, in 200 mM HEPES, 0.1 mM FAD, pH 8.0, 30 °C); Fusarium oxysporum [Valley 2010]
- 290 mM-1 s-1 for O2 (mutant enzyme C397S, in 200 mM HEPES, 0.1 mM FAD, pH 8.0, 30 °C); Fusarium oxysporum [Valley 2010]
- 3.2 mM-1 s-1 for nitroethane (mutant enzyme S171V, in 200 mM HEPES, 0.1 mM FAD, pH 8.0, 30 °C); Fusarium oxysporum [Valley 2010]
- 3.6 mM-1 s-1 for nitroethane (mutant enzyme S171T, in 200 mM HEPES, 0.1 mM FAD, pH 8.0, 30 °C); Fusarium oxysporum [Valley 2010]
- 310 mM-1 s-1 for O2 (wild type enzyme, in 200 mM HEPES, 0.1 mM FAD, pH 8.0, 30 °C); Fusarium oxysporum [Valley 2010]
- 38 mM-1 s-1 for O2 (wild type enzyme, in 50 mM HEPES, pH 8.0, 30°C); Podospora anserina [Tormos 2010]
- 390 mM-1 s-1 for O2 (mutant enzyme Y398F, in 200 mM HEPES, 0.1 mM FAD, pH 8.0, 30 °C); Fusarium oxysporum [Valley 2010]
- 580 mM-1 s-1 for O2 (mutant enzyme S171T, in 200 mM HEPES, 0.1 mM FAD, pH 8.0, 30 °C); Fusarium oxysporum [Valley 2010]
- 6.3 mM-1 s-1 for nitroethane (wild type enzyme, at pH 8.0 and 30°C); Fusarium oxysporum [Fitzpatrick 2017]
- 6.3 mM-1 s-1 for nitroethane (wild type enzyme, in 200 mM HEPES, 0.1 mM FAD, pH 8.0, 30 °C); Fusarium oxysporum [Valley 2010]

References:
[Little 1951] Little, H.N. Oxidation of nitroethane by extracts from Neurospora (1951), J. Biol. Chem., 193, 347-358.
[Heaseley 1996] Heaseley, C.J.; Fitzpatrick, P.F. Kinetic mechanism and substrate specificity of nitroalkane oxidase (1996), Biochem. Biophys. Res. Commun., 225, 6-10.
[Gadda 2000a] Gadda, G.; Fitzpatrick, P.F. Mechanism of nitroalkane oxidase: 2. pH and kinetic isotope effects (2000), Biochemistry, 39, 1406-1410.
[Gadda 2000b] Gadda, G.; Fitzpatrick, P.F. Iso-mechanism of nitroalkane oxidase: 1. Inhibition studies and activation by imidazole (2000), Biochemistry, 39, 1400-1405.
[Gadda 1998] Gadda, G.; Fitzpatrick, P.F. Biochemical and physical characterization of the active FAD-containing form of nitroalkane oxidase from Fusarium oxysporum (1998), Biochemistry, 37, 6154-6164.
[Daubner 2002] Daubner, S.C.; Gadda, G.; Valley, M.P.; Fitzpatrick, P.F. Cloning of nitroalkane oxidase from Fusarium oxysporum identifies a new member of the acyl-CoA dehydrogenase superfamily (2002), Proc. Natl. Acad. Sci. USA, 99, 2702-2707.
[Nagpal 2004] Nagpal, A.; Valley, M.P.; Fitzpatrick, P.F.; Orville, A.M. Crystallization and preliminary analysis of active nitroalkane oxidase in three crystal forms (2004), Acta Crystallogr. Sect. D, 60, 1456-1460.
[Fitzpatrick 2005] Fitzpatrick, P.F.; Orville, A.M.; Nagpal, A.; Valley, M.P. Nitroalkane oxidase, a carbanion-forming flavoprotein homologous to acyl-CoA dehydrogenase (2005), Arch. Biochem. Biophys., 433, 157-165.
[Valley 2003a] Valley, M.P.; Fitzpatrick, P.F. Reductive half-reaction of nitroalkane oxidase: effect of mutation of the active site apartate to glutamate (2003), Biochemistry, 42, 5850-5856.
[Valley 2003b] Valley, M.P.; Fitzpatrick, P.F. Inactivation of nitroalkane oxidase upon mutation of the active site base and rescue with a deprotonated substrate (2003), J. Am. Chem. Soc., 125, 8738-8739.
[Valley 2004] Valley, M.P.; Fitzpatrick, P.F. Comparison of enzymatic and nonenzymatic nitroethane anion formation: thermodynamics and contribution of tunneling (2004), J. Am. Chem. Soc., 126, 6244-6245.
[Valley 2005] Valley, M.P.; Tichy, S.E.; Fitzpatrick, P.F. Establishing the kinetic competency of the cationic imine intermediate in nitroalkane oxidase (2005), J. Am. Chem. Soc., 127, 2062-2066.
[Nagpal 2006] Nagpal, A.; Valley, M.P.; Fitzpatrick, P.F.; Orville, A.M. Crystal structures of nitroalkane oxidase: insights into the reaction mechanism from a covalent complex of the flavoenzyme trapped during turnover (2006), Biochemistry, 45, 1138-1150.
[Fitzpatrick 2007] Fitzpatrick, P.F.; Bozinovski, D.M.; Heroux, A.; Shaw, P.G.; Valley, M.P.; Orville, A.M. Mechanistic and structural analyses of the roles of Arg409 and Asp402 in the reaction of the flavoprotein nitroalkane oxidase (2007), Biochemistry, 46, 13800-13808.
[Heroux 2009] Heroux, A.; Bozinovski, D.M.; Valley, M.P.; Fitzpatrick, P.F.; Orville, A.M. Crystal structures of intermediates in the nitroalkane oxidase reaction (2009), Biochemistry, 48, 3407-3416.
[Li 2008] Li, Y.; Zhang, J.; Tan, H. Identification of a nitroalkane oxidase gene: naoA related to the growth of Streptomyces ansochromogenes (2008), Curr. Microbiol., 57, 588-592.
[Tormos 2010] Tormos, J.R.; Taylor, A.B.; Daubner, S.C.; Hart, P.J.; Fitzpatrick, P.F. Identification of a hypothetical protein from Podospora anserina as a nitroalkane oxidase (2010), Biochemistry, 49, 5035-5041.
[Valley 2010] Valley, M.P.; Fenny, N.S.; Ali, S.R.; Fitzpatrick, P.F. Characterization of active site residues of nitroalkane oxidase (2010), Bioorg. Chem., 38, 115-119.
[Lee 2013] Lee, J.H.; Park, A.K.; Oh, J.S.; Lee, K.S.; Chi, Y.M. Expression, purification and preliminary X-ray crystallographic analysis of nitroalkane oxidase (NAO) from Pseudomonas aeruginosa (2013), Acta Crystallogr. Sect. F, 69, 888-890.
[Li 2011] Li, Y.; Gao, Z.; Hou, H.; Li, L.; Zhang, J.; Yang, H.; Dong, Y.; Tan, H. Crystal structure and site-directed mutagenesis of a nitroalkane oxidase from Streptomyces ansochromogenes (2011), Biochem. Biophys. Res. Commun., 405, 344-348.
[Gadda 2013] Gadda, G.; Fitzpatrick, P.F. Solvent isotope and viscosity effects on the steady-state kinetics of the flavoprotein nitroalkane oxidase (2013), FEBS Lett., 587, 2785-2789.
[Torres-Guzman 2021] Torres-Guzman, J.; Padilla-Guerrero, I.; Cervantes-Quintero, K.; Martinez-Vazquez, A.; Ibarra-Guzman, M.; Gonzalez-Hernandez, G. Peculiarities of nitronate monooxygenases and perspectives for in vivo and in vitro applications (2021), Appl. Microbiol. Biotechnol., 105, 8019-8032 .
[Fitzpatrick 2017] Fitzpatrick, P.F. Nitroalkane oxidase Structure and mechanism (2017), Arch. Biochem. Biophys., 632, 41-46 .
[Kim 2018] Kim, D.W.; Lee, K.S.; Chi, Y.M. Crystal structure of hypothetical protein PA4202 from Pseudomonas aeruginosa PAO1 in complex with nitroethane as a nitroalkane substrate (2018), Biochem. Biophys. Res. Commun., 503, 330-337 .
[Zhang 2021] Zhang, B.; Sun, L.; Song, X.; Huang, D.; Li, M.; Peng, C.; Wang, W. Genetically engineered thermotolerant facultative anaerobes for high-efficient degradation of multiple hazardous nitroalkanes (2021), J. Hazard. Mater., 405, 124253 .